Organism: Escherichia coli O157:H7

Sub-pathway: 1,4-dihydroxy-2-naphthoate from chorismate
Step 2 of 7: 2-succinyl-5-enolpyruvyl-6-hydroxy-3-cyclohexene-1-carboxylate synthase, gene menD (Z3524), UniProt Q8XDX8, EC 2.2.1.9
  isochorismate + 2-oxoglutarate + H(+) = 5-enolpyruvoyl-6-hydroxy-2-succinyl-cyclohex-3-ene-1-carboxylate + CO2 [RHEA:25593]
  Cofactors: Mg(2+), Mn(2+), thiamine diphosphate
  Evidence for the pathway: by sequence model
Step 3 of 7: 2-succinyl-6-hydroxy-2,4-cyclohexadiene-1-carboxylate synthase, gene menH (Z3523), UniProt Q8XDX9, EC 4.2.99.20
  5-enolpyruvoyl-6-hydroxy-2-succinyl-cyclohex-3-ene-1-carboxylate = (1R,6R)-6-hydroxy-2-succinyl-cyclohexa-2,4-diene-1-carboxylate + pyruvate [RHEA:25597]
  Evidence for the pathway: by sequence model
Step 4 of 7: o-succinylbenzoate synthase, gene menC (Z3521), UniProt P58484, EC 4.2.1.113
  (1R,6R)-6-hydroxy-2-succinyl-cyclohexa-2,4-diene-1-carboxylate = 2-succinylbenzoate + H2O [RHEA:10196]
  Cofactors: a divalent metal cation
  Evidence for the pathway: by sequence model

Pathway: 1,4-dihydroxy-2-naphthoate biosynthesis (quinol/quinone metabolism) in Escherichia coli O157:H7.
